MNXR178562: RXN4FS-16.c

Reaction: 3 malonyl-CoA + (9Z)-hexadecenoyl-CoA = 3 CO2 + 2,4-dihydroxy-6-[(8Z)-pentadec-8-en-1-yl]benzoate + 4 CoA
Not balanced or not checked.
Compounds:
- malonyl-CoA (MNXM1106093; chebi:57384), C24H33N7O19P3S, charge -5, SMILES CC(C)(COP(=O)([O-])OP(=O)([O-])OC[C@H]1O[C@@H](N2C=NC3=C2N=CN=C3N)[C@H](O)[C@@H]1OP(=O)([O-])[O-])[C@@H](O)C(=O)NCCC(=O)NCCSC(=O)CC(=O)[O-]
- (9Z)-hexadecenoyl-CoA (MNXM1364251; chebi:61540), C37H60N7O17P3S, charge -4, SMILES CCCCCC/C=C\CCCCCCCC(=O)SCCNC(=O)CCNC(=O)[C@H](O)C(C)(C)COP(=O)([O-])OP(=O)([O-])OC[C@H]1O[C@@H](N2C=NC3=C2N=CN=C3N)[C@H](O)[C@@H]1OP(=O)([O-])[O-]
- CO2 (MNXM13; chebi:16526), CO2, charge 0, SMILES O=C=O
- 2,4-dihydroxy-6-[(8Z)-pentadec-8-en-1-yl]benzoate (MNXM468710; seedM:cpd29075)
- CoA (MNXM727276; chebi:57287), C21H32N7O16P3S, charge -4, SMILES CC(C)(COP(=O)([O-])OP(=O)([O-])OC[C@H]1O[C@@H](N2C=NC3=C2N=CN=C3N)[C@H](O)[C@@H]1OP(=O)([O-])[O-])[C@@H](O)C(=O)NCCC(=O)NCCS

The same reaction in each source database:
- ModelSEED rxn28844 (RXN4FS-16.c): 3 H+ + 3 Malonyl-CoA + 16:1-delta9-CoA = 4 CoA + 3 CO2 + 2,4-dihydroxy-6-[(8Z)-pentadec-8-en-1-yl]benzoate
